EC 3.7.1.18: 6-oxocamphor hydrolase (BRENDA)

Hill, C.; Lee, C.; Smith, D.; Verma, C.; Grogan, G. On the resolution of chiral substrates by a retro-Claisenase enzyme: biotransformations of heteroannular bicyclic beta-diketones by 6-oxocamphor hydrolase (2007), Adv. Synth. Catal., 349, 1353-1360.
Organisms: Rhodococcus sp., Rhodococcus sp. NCIMB 9784
Reaction and mechanism: bornane-2,6-dione + H2O = [(1S)-4-hydroxy-2,2,3-trimethylcyclopent-3-enyl]acetate (analysis of the molecular determinants of both mechanism and enantiotopic selectivity in reactions catalysed by OCH and reaction mechanism, putative Asp154-His145 dyad, overview) [Rhodococcus sp.]
Natural substrates and products: the transformation catalysed by OCH in nature is the cleavage, by a retro-Claisen reaction, of the bicyclic diketone 6-oxocamphor to alpha-campholinic acid, a reaction that proceeds with high diastereoselectivity and enantioselectivity in favour of the (2R,4S)-enantiomer of the product [Rhodococcus sp., Rhodococcus sp. NCIMB 9784]
Substrates and products: 1-allylbicyclo-[4.3.0]nonane-2,9-dione + H2O -> ? (i.e. 7a-allylhexahydroindene-1,7-dione) [Rhodococcus sp., Rhodococcus sp. NCIMB 9784]; 1-methylbicyclo-[4.3.0]nonane-2,9-dione + H2O -> ? (OCH catalyses the resolution of 1-methylbicyclo-[4.3.0]nonane-2,9-dione, i.e. 7a-methylhexahydroindene-1,7-dione) [Rhodococcus sp., Rhodococcus sp. NCIMB 9784]; 1-methylbicyclo[5.3.0]decane-2,10-dione + H2O -> ? (i.e. 8a-methyloctahydroazulene-1,8-dione) [Rhodococcus sp., Rhodococcus sp. NCIMB 9784]; bicyclo[2.2.2]octane-2,6-dione + H2O -> ? [Rhodococcus sp.]; substrate specificity and enantioselectivity, competence of the enzyme for kinetic resolutions of asymmetric, racemic substrates, modeling, overview. Increasing the length of the alkyl chain in the 1-position, or enlarging one ofthe rings, increases the enantioselectivity of the enzyme to 5.7 and 3.1 for the substrates 1-allylbicyclo-[4.3.0]nonane-2,9-dione (7a-allylhexahydroindene-1,7-dione) and 1-methylbicyclo[5.3.0]decane-2,10-dione (8a-methyloctahydroazulene-1,8-dione), respectively. 1-Methylbicyclo[5.4.0]undecane-2,10-dione, i.e. 9a-methyloctahydrobenzocycloheptene-1,9-dione, is not a substrate for OCH [Rhodococcus sp., Rhodococcus sp. NCIMB 9784]
Function: metabolism (the 6-oxocamphor hydrolase is involved in the metabolism of (1 R)-(+)-camphor) [Rhodococcus sp.]
Cloning: gene camK, expression in Escherichia coli strain BL21 (DE3) [Rhodococcus sp.]
Names used: OCH [Rhodococcus sp.]; retro-Claisenase [Rhodococcus sp.]

Grogan, G.; Roberts, G.A.; Bougioukou, D.; Turner, N.J.; Flitsch, S.L. The desymmetrization of bicyclic beta -diketones by an enzymatic retro-Claisen reaction. A new reaction of the crotonase superfamily (2001), J. Biol. Chem., 276, 12565-12572.
Organisms: Rhodococcus sp., Rhodococcus sp. NCIMB 9784
Protein: camK (Q93TU6) (gene camK) [Rhodococcus sp., Rhodococcus sp. NCIMB 9784]
Substrates and products: 6-oxocamphor + H2O -> (2R,4S)-alpha-campholinic acid (the 6-oxocamphor hydrolase catalyzes the desymmetrization of 6-oxocamphor to yield (2R,4S)-alpha-campholinic acid, putative asymmetric hydrolysis mechanism for 6-oxocamphor hydrolase based on sequence homology and the known mechanism of the crotonase enzymes, overview) [Rhodococcus sp., Rhodococcus sp. NCIMB 9784]
Metals and ions: Zn2+ has a poor influence on enzyme activity, no effect by 1 M NaCl [Rhodococcus sp.]
Activators (+): EDTA (119% activity at 1 mM) [Rhodococcus sp.]; the enzyme displays 25% higher activity in 50 mM phosphate buffer than 50 mM Tris/HCl at the same pH [Rhodococcus sp.]
Inhibitors (-): 4-hydroxymercuribenzoate (14% inhibition at 1 mM) [Rhodococcus sp.]; Cu2+ (72% inhibition at 1 mM) [Rhodococcus sp.]; Hg2+ (98% inhibition at 1 mM) [Rhodococcus sp.]; N-ethylmaleimide (68% inhibition at 1 mM) [Rhodococcus sp.]
KM: 0.05 mM for 6-oxocamphor (pH 7.0, 25°C) [Rhodococcus sp.]
kcat: 167 s-1 for 6-oxocamphor (pH 7.0, 25°C) [Rhodococcus sp.]
Specific activity: 357.5 µmol/min/mg (purified native enzyme, substrate 6-oxocamphor, pH 7.0, 25°C) [Rhodococcus sp.]
Function: evolution (the enzyme belongs to the TetR/AcrR family of the crotonase superfamily) [Rhodococcus sp.]
Source tissue: cell culture (strain NCIMB 9784 is grown on (1R)-(+)-camphor as the sole carbon source) [Rhodococcus sp.]
Subunits: trimer (3 * 28488, mass spectrometry) [Rhodococcus sp.]
Molecular weight: 28488 Da (3 * 28488, mass spectrometry) [Rhodococcus sp.]; 83000 Da (gel filtration) [Rhodococcus sp.]
pH optimum: 7 (assay at) [Rhodococcus sp.]
Temperature optimum: 25 °C (assay at) [Rhodococcus sp.]
pI: 8.5 (isoelectric focusing) [Rhodococcus sp.]
Cloning: gene camK, cloning and expression in Escherichia coli XL1 Blue [Rhodococcus sp.]
Purification: native enzyme 35.7fold from strain NCIMB 9784 [Rhodococcus sp.]

Whittingham, J.; Turkenburg, J.; Verma, C.; Walsh, M.; Grogan, G. The 2-A crystal structure of 6-oxo camphor hydrolase: new structural diversity in the crotonase superfamily (2003), J. Biol. Chem., 278, 1744-1750.
Organisms: Rhodococcus erythropolis
Protein: gene camK
Reaction and mechanism: bornane-2,6-dione + H2O = [(1S)-4-hydroxy-2,2,3-trimethylcyclopent-3-enyl]acetate (mechanism of carbon-carbon bond cleavage by 6-oxo camphor hydrolase)
Natural substrates and products: 6-oxo camphor hydrolase catalyzes carbon-carbon bond cleavage in bicyclic beta-diketones via a retro-Claisen reaction
Substrates and products: modeling of the substrate, 6-oxo camphor, and a proposed enolate intermediate in the putative active site suggesting possible mechanistic roles for Glu244, Asp154, His122, His45, and His145, overview
Function: evolution (the 6-oxo camphor hydrolase belongs to the crotonase superfamily, reactions catalyzed by representative members of the crotonase superfamily, overview); metabolism (the 6-oxocamphor hydrolase is involved in the degeneration of (1 R)-(+)-camphor)
Subunits: hexamer (dimer of trimers, crystal structure, overview); quaternary structure of OCH, overview
Crystal structure: selenomethionine-labeled enzyme, vapor diffusion hanging drop technique, protein solution containing 10 mg/ml protein in 50 mM Tris-HCl, pH 7.0, 1 mM dithiothreitol, 0.020 mM phenylmethylsulfonyl fluoride is mixed in a 1:1 ratio with reservoir solution, that contains for the native enzyme, the reservoir solution consisted of 0.1 M sodium acetate buffer, pH 4.5, 0.2 M ammonium sulfate, and 28% v/v PEG 4000, and for the selenomethionyl enzyme 0.1 M MES, pH 5.5, 0.2 M ammonium sulfate, 37.5% v/v 5,000 Da monomethyl ether, and 0.2% w/v n-octyl-beta-D-glucopyranoside, X-ray diffraction structure determination and analysis at 2.0-2.4 A resolution, selenomethionine multiple wave anomalous dispersion, molecular modeling
Cloning: gene camK, expression of wild-type and mutant enzymes in Escherichia coli strain BL21(DE3) and B8434(DE3) and native and selenomethionine-labeled proteins, respectively
Names used: 6-oxo camphor hydrolase; OCH

Leonard, P.; Grogan, G. Structure of 6-oxo camphor hydrolase H122A mutant bound to its natural product, (2S,4S)-alpha-campholinic acid. Mutant structure suggests an atypical mode of transition state binding for a crotonase homolog (2004), J. Biol. Chem., 279, 31312-31317.
Organisms: Rhodococcus sp., Rhodococcus sp. NCIMB 9784
Protein: camK (Q93TU6) [Rhodococcus sp., Rhodococcus sp. NCIMB 9784]
Reaction and mechanism: bornane-2,6-dione + H2O = [(1S)-4-hydroxy-2,2,3-trimethylcyclopent-3-enyl]acetate (involvement of five residues, His45, His122, His145, Asp154, and Glu244, in catalysis, catalytic His145/Asp154 dyad. The the pendant acetate of the product (2S,4S)-alpha-campholinic acid hydrogen bonded to a His145/Asp154 dyad and the endocyclic carbonyl of the cyclopentane ring hydrogen bonds to Trp40, prochiral selectivity, base-catalyzed mechanism of C-C bond cleavage, overview) [Rhodococcus sp.]
Natural substrates and products: 6-oxocamphor + H2O -> (2S,4S)-alpha-campholinic acid [Rhodococcus sp., Rhodococcus sp. NCIMB 9784]
KM: kinetic analysis of OCH mutants, overview [Rhodococcus sp.]; 0.04 mM for 6-oxocamphor (wild-type enzyme, pH and temperature not specified in the publication) [Rhodococcus sp.]
kcat: 642.9 s-1 for 6-oxocamphor (wild-type enzyme, pH and temperature not specified in the publication) [Rhodococcus sp.]
kcat/KM: 16100 mM-1 s-1 for 6-oxocamphor (wild-type enzyme, pH and temperature not specified in the publication) [Rhodococcus sp.]
Function: evolution (the enzyme is a member of the crotonase superfamily) [Rhodococcus sp.]
Variants: D154N (site-directed mutagenesis, the OCH mutant shows a greatly reduced value of kcat/Km derived from a very large increase in Km for the native substrate 6-oxo camphor compared to the wild-type enzyme) [Rhodococcus sp.]; E244Q (site-directed mutagenesis, the mutant shows reduced value of kcat/Km compared to the wild-type enzyme) [Rhodococcus sp.]; H122A (site-directed mutagenesis, structure analysis and comparison to the wild-type enzyme, the mutant shows a greatly reduced value of kcat, and its Km is five times that of the wild-type enzyme. The H122A mutant forms a hexamer, a dimer of trimers, identical to that of the wild-type enzyme) [Rhodococcus sp.]; H145A (site-directed mutagenesis, the OCH mutant shows a greatly reduced value of kcat/Km derived from a very large increase in Km for the native substrate 6-oxo camphor compared to the wild-type enzyme) [Rhodococcus sp.]; H45A (site-directed mutagenesis, the mutant shows reduced value of kcat/Km compared to the wild-type enzyme) [Rhodococcus sp.]
Subunits: hexamer (dimer of trimers, crystal structure, overview) [Rhodococcus sp.]
Crystal structure: OCH mutant H122A in complex with the minor diastereoisomer of (2S,4S)-alpha-campholinic acid, vapor diffusion hanging drop technique, mxing of protein solution containing 10 mg/ml protein in 50 mM Tris-HCl, pH 7.1, 1 mM dithiothreitol, and 0.02 mM phenylmethylsulfonyl fluoride with reservoir solution containing 0.1 M 2-(N-morpholino)ethanesulfonic acid, pH 5.6, 0.2 M calcium acetate, and 26% v/v PEG monomethyl ether 2000, in a 1:1 ratio, soakong of crystals in reservoir solution containing 6-oxocamphor for 30 min, X-ray diffraction structure determination and analysis at 1.9 A resolution, molecular replacement [Rhodococcus sp.]
Names used: 6-oxo camphor hydrolase [Rhodococcus sp.]; OCH [Rhodococcus sp.]

Siirola, E.; Mutti, F.; Grischek, B.; Hoefler, S.; Fabian, W.; Grogan, G.; Kroutil, W. Asymmetric synthesis of 3-substituted cyclohexylamine derivatives from prochiral diketones via three biocatalytic steps (2013), Adv. Synth. Catal., 355, 1703-1708.
Organisms: Rhodococcus sp., Rhodococcus sp. NCIMB 9784
Protein: camK (Q93TU6) [Rhodococcus sp., Rhodococcus sp. NCIMB 9784]
Natural substrates and products: bornane-2,6-dione + H2O -> [(1S)-4-hydroxy-2,2,3-trimethylcyclopent-3-enyl]acetate [Rhodococcus sp., Rhodococcus sp. NCIMB 9784]
Substrates and products: 7,7-dimethylbicyclo[2.2.2]octane-2,6-dione + H2O -> [(1S)-3,3-dimethyl-5-oxocyclohexyl]acetic acid [Rhodococcus sp., Rhodococcus sp. NCIMB 9784]; 8,8-dimethylbicyclo[2.2.2]octane-2,6-dione + H2O -> [(1S)-2,2-dimethyl-5-oxocyclohexyl]acetic acid [Rhodococcus sp., Rhodococcus sp. NCIMB 9784]; bicyclo[2.2.2]octan-2,6-dione + H2O -> [(1S)-3-oxocyclohexyl]acetic acid (the enzyme 6-oxocamphor hydrolase catalyses the hydrolytic retro-Claisen condensation of non-enolisable, symmetrical beta-diketones leading to optically pure keto acid [(1S)-3-oxocyclohexyl]acetic acid, it catalyses the hydrolysis of bicyclo[2.2.2]octan-2,6-dione to [(1S)-3-oxocyclohexyl]acetic acid with full conversion and perfect stereoselectivity (ee >99%) within three hours) [Rhodococcus sp., Rhodococcus sp. NCIMB 9784]; prochiral bicyclic diketones are transformed to a single diastereomer of 3-substituted cyclohexylamine derivatives via three consecutive biocatalytic steps. The two chiral centres are set up by the C-C hydrolase 6-oxocamphor hydrolase in the first step and by an omega-transaminase in the last step. The esterification of the intermediate keto acid is catalysed by a lipase in the second step if possible, method overview. The cis- as well as the trans-diastereomers can be obtained in optically pure forms [Rhodococcus sp., Rhodococcus sp. NCIMB 9784]
Temperature optimum: 30 °C (assay at) [Rhodococcus sp.]
Cloning: recombinant expression in Escherichia coli [Rhodococcus sp.]
Purification: recombinant enzyme from Escherichia coli [Rhodococcus sp.]
Names used: OCH [Rhodococcus sp.]